claudin domain-containing protein 1
KEGG ortholog K28847
Symbol: CLDND1

[Genes in model organisms]
* Homo sapiens (human): CLDND1
* Rattus norvegicus (rat): Cldnd1
